Psmc2 (MGI:MGI:109555)
GO-CAM causal activity model. Organism: Mus musculus.

Annotated activities:
- Psmc2 has protein binding; input Htt [PMID 17500595]